ISL1: innate immunity interactions
Curated in InnateDB. Organism: Homo sapiens.

APP physically associates with ISL1 (physical association). protein array, PMID 21832049